MEPCE: innate immunity interactions
Curated in InnateDB. Organism: Homo sapiens.

- BMI1 interacts with MEPCE (physical association). coimmunoprecipitation, epithelial cell, prostate gland, PMID 24457600; affinity chromatography technology, PMID 24457600